Equation: 2-(2-carboxy-4-methylthiazol-5-yl)ethyl phosphate + 4-amino-2-methyl-5-(diphosphooxymethyl)pyrimidine + 2 H(+) = thiamine phosphate + CO2 + diphosphate
Left side:
- 2-(2-carboxy-4-methylthiazol-5-yl)ethyl phosphate [2-(2-carboxy-4-methylthiazol-5-yl)ethyl phosphate(3−)]: CHEBI:62890; formula C7H7NO6PS, charge -3; SMILES Cc1nc(C(=O)[O-])sc1CCOP(=O)([O-])[O-]
- 4-amino-2-methyl-5-(diphosphooxymethyl)pyrimidine [4-amino-2-methyl-5-diphosphonatooxymethylpyrimidine(3−)]: CHEBI:57841; formula C6H8N3O7P2, charge -3; SMILES Cc1ncc(COP(=O)([O-])OP(=O)([O-])[O-])c(N)n1
- 2 x H(+) [hydron]: CHEBI:15378; formula H, charge 1; SMILES [H+]
Right side:
- thiamine phosphate [thiamine(1+) monophosphate(2−)]: CHEBI:37575; formula C12H16N4O4PS, charge -1; SMILES Cc1ncc(C[n+]2csc(CCOP(=O)([O-])[O-])c2C)c(N)n1
- CO2 [carbon dioxide]: CHEBI:16526; formula CO2, charge 0; SMILES O=C=O
- diphosphate [diphosphate(3−)]: CHEBI:33019; formula HO7P2, charge -3; SMILES O=P([O-])([O-])OP(=O)([O-])O
Reaction SMILES (left to right): CC1=C(CCOP(=O)([O-])[O-])SC(C(=O)[O-])=N1.CC1=NC(N)=C(COP(=O)([O-])OP(=O)([O-])[O-])C=N1.[H+].[H+]>>CC1=NC(N)=C(C[N+]2=CSC(CCOP(=O)([O-])[O-])=C2C)C=N1.O=C=O.O=P([O-])([O-])OP(=O)([O-])O
Status: approved, chemically balanced.

Enzymes curated in Swiss-Prot (346 proteins, 341 organisms):
- Arabidopsis thaliana (Mouse-ear cress): TH1 (Q5M731; experimental; PMID:16666289)
- Bacillus subtilis (strain 168): thiE (P39594; experimental; PMID:9139923)
- Brassica napus (Rape): BTH1 (O48881; experimental; PMID:9700068)
- Escherichia coli (strain K12): thiE (P30137; experimental)
- Mycobacterium tuberculosis (strain ATCC 25618 / H37Rv): thiE (P9WG75; experimental; PMID:21818324)
- Thermotoga maritima (strain ATCC 43589 / DSM 3109 / JCM 10099 / NBRC 100826 / MSB8): thiDN (Q9WZP7; experimental; PMID:12794638)
- Acidithiobacillus ferrooxidans (strain ATCC 23270 / DSM 14882 / CIP 104768 / NCIMB 8455) (Ferrobacillus ferrooxidans (strain ATCC 23270)): thiE (B7JBI2; by sequence model)
- Acidithiobacillus ferrooxidans (strain ATCC 53993 / BNL-5-31) (Leptospirillum ferrooxidans (ATCC 53993)): thiE (B5ERP0; by sequence model)
- Acidothermus cellulolyticus (strain ATCC 43068 / DSM 8971 / 11B): thiE (A0LTK3; by sequence model)
- Actinobacillus pleuropneumoniae serotype 7 (strain AP76): thiE (B3GX82; by sequence model)
- Actinobacillus succinogenes (strain ATCC 55618 / DSM 22257 / CCUG 43843 / 130Z): thiE (A6VPG9; by sequence model)
- Agrobacterium fabrum (strain C58 / ATCC 33970) (Agrobacterium tumefaciens (strain C58)): thiE (Q8UAS8; by sequence model)
- Albidiferax ferrireducens (strain ATCC BAA-621 / DSM 15236 / T118) (Rhodoferax ferrireducens): thiE (Q21VL5; by sequence model)
- Alcanivorax borkumensis (strain ATCC 700651 / DSM 11573 / NCIMB 13689 / SK2): thiE (Q0VSP5; by sequence model)
- Alkaliphilus metalliredigens (strain QYMF): thiE (A6TMN5; by sequence model)
- Alkaliphilus oremlandii (strain OhILAs) (Clostridium oremlandii (strain OhILAs)): thiE (A8MK92; by sequence model)
- Anaeromyxobacter dehalogenans (strain 2CP-C): thiE (Q2IM25; by sequence model)
- Anoxybacillus flavithermus (strain DSM 21510 / WK1): thiE (B7GKQ8; by sequence model)
- Aquifex aeolicus (strain VF5): thiE1 (O66833; by sequence model); thiE2 (O67378)
- Archaeoglobus fulgidus (strain ATCC 49558 / DSM 4304 / JCM 9628 / NBRC 100126 / VC-16): thiE (O28205; by sequence model)
- Aromatoleum aromaticum (strain DSM 19018 / LMG 30748 / EbN1) (Azoarcus sp. (strain EbN1)): thiE (Q5P6J5; by sequence model)
- Arthrobacter sp. (strain FB24): thiE (A0JYP1; by sequence model)
- Azoarcus olearius: thiE (A1KB60; by sequence model)
- Azorhizobium caulinodans (strain ATCC 43989 / DSM 5975 / JCM 20966 / LMG 6465 / NBRC 14845 / NCIMB 13405 / ORS 571): thiE (A8IGE6; by sequence model)
- Azotobacter vinelandii (strain DJ / ATCC BAA-1303): thiE (C1DMY6; by sequence model)
- Bacillus anthracis: thiE (Q81Z95; by sequence model)
- Bacillus anthracis (strain A0248): thiE (C3PBW1; by sequence model)
- Bacillus anthracis (strain CDC 684 / NRRL 3495): thiE (C3L627; by sequence model)
- Bacillus cereus (strain 03BB102): thiE (C1EVE6; by sequence model)
- Bacillus cereus (strain AH187): thiE (B7HT70; by sequence model)
- Bacillus cereus (strain AH820): thiE (B7JN72; by sequence model)
- Bacillus cereus (strain ATCC 10987 / NRS 248): thiE (P61410; by sequence model)
- Bacillus cereus (strain ATCC 14579 / DSM 31 / CCUG 7414 / JCM 2152 / NBRC 15305 / NCIMB 9373 / NCTC 2599 / NRRL B-3711): thiE (Q81IG8; by sequence model)
- Bacillus cereus (strain B4264): thiE (B7H7H5; by sequence model)
- Bacillus cereus (strain Q1): thiE (B9J2L5; by sequence model)
- Bacillus cereus (strain ZK / E33L): thiE (Q63GK3; by sequence model)
- Bacillus cytotoxicus (strain DSM 22905 / CIP 110041 / 391-98 / NVH 391-98): thiE (A7GKR4; by sequence model)
- Bacillus licheniformis (strain ATCC 14580 / DSM 13 / JCM 2505 / CCUG 7422 / NBRC 12200 / NCIMB 9375 / NCTC 10341 / NRRL NRS-1264 / Gibson 46): thiE (Q65DK0; by sequence model)
- Bacillus mycoides (strain KBAB4) (Bacillus weihenstephanensis): thiE (A9VRN4; by sequence model)
- Bacillus pumilus (strain SAFR-032): thiE (A8FIR6; by sequence model)
- Bacillus thuringiensis (strain Al Hakam): thiE (A0R981; by sequence model)
- Bacillus thuringiensis subsp. konkukian (strain 97-27): thiE (Q6HP17; by sequence model)
- Bacillus velezensis (strain DSM 23117 / BGSC 10A6 / LMG 26770 / FZB42) (Bacillus amyloliquefaciens subsp. plantarum): thiE (A7ZA58; by sequence model)
- Bacteroides fragilis (strain ATCC 25285 / DSM 2151 / CCUG 4856 / JCM 11019 / LMG 10263 / NCTC 9343 / Onslow / VPI 2553 / EN-2): thiE (Q5LCA7; by sequence model)
- Bacteroides fragilis (strain YCH46): thiE (Q64TA1; by sequence model)
- Bacteroides thetaiotaomicron (strain ATCC 29148 / DSM 2079 / JCM 5827 / CCUG 10774 / NCTC 10582 / VPI-5482 / E50): thiE (Q8AA13; by sequence model)
- Bifidobacterium longum (strain NCC 2705): thiE/thiC (Q8G7X1; by similarity)
- Bordetella avium (strain 197N): thiE (Q2KUS6; by sequence model)
- Bordetella bronchiseptica (strain ATCC BAA-588 / NCTC 13252 / RB50) (Alcaligenes bronchisepticus): thiE (Q7WF72; by sequence model)
- Bordetella parapertussis (strain 12822 / ATCC BAA-587 / NCTC 13253): thiE (Q7W3U2; by sequence model)
- Bordetella pertussis (strain Tohama I / ATCC BAA-589 / NCTC 13251): thiE (Q7W049; by sequence model)
- Caldanaerobacter subterraneus subsp. tengcongensis (strain DSM 15242 / JCM 11007 / NBRC 100824 / MB4) (Thermoanaerobacter tengcongensis): thiE (Q8R806; by sequence model)
- Caldicellulosiruptor bescii (strain ATCC BAA-1888 / DSM 6725 / KCTC 15123 / Z-1320) (Anaerocellum thermophilum): thiE (B9MN52; by sequence model)
- Caldicellulosiruptor saccharolyticus (strain ATCC 43494 / DSM 8903 / Tp8T 6331): thiE (A4XG66; by sequence model)
- Caldivirga maquilingensis (strain ATCC 700844 / DSM 13496 / JCM 10307 / IC-167): thiE (A8M9N4; by sequence model)
- Campylobacter jejuni (strain RM1221): thiE (Q5HU23; by sequence model)
- Campylobacter jejuni subsp. jejuni serotype O:2 (strain ATCC 700819 / NCTC 11168): thiE (Q9PNL3; by sequence model)
- Campylobacter jejuni subsp. jejuni serotype O:23/36 (strain 81-176): thiE (A1W068; by sequence model)
- Campylobacter jejuni subsp. jejuni serotype O:6 (strain 81116 / NCTC 11828): thiE (A8FMD4; by sequence model)
- Caulobacter sp. (strain K31): thiE (B0SUK3; by sequence model)
- Chlamydia abortus (strain DSM 27085 / S26/3) (Chlamydophila abortus): thiE (Q5L6R5; by sequence model)
- Chlamydia caviae (strain ATCC VR-813 / DSM 19441 / 03DC25 / GPIC) (Chlamydophila caviae): thiE (Q824E9; by sequence model)
- Chlorobaculum parvum (strain DSM 263 / NCIMB 8327) (Chlorobium vibrioforme subsp. thiosulfatophilum): thiE (B3QNM2; by sequence model)
- Chlorobaculum tepidum (strain ATCC 49652 / DSM 12025 / NBRC 103806 / TLS) (Chlorobium tepidum): thiE (Q8KD79; by sequence model)
- Chlorobium limicola (strain DSM 245 / NBRC 103803 / 6330): thiE (B3ED41; by sequence model)
- Chlorobium luteolum (strain DSM 273 / BCRC 81028 / 2530) (Pelodictyon luteolum): thiE (Q3B4B1; by sequence model)
- Chlorobium phaeobacteroides (strain DSM 266 / SMG 266 / 2430): thiE (A1BGM7; by sequence model)
- Chlorobium phaeovibrioides (strain DSM 265 / 1930) (Prosthecochloris vibrioformis (strain DSM 265)): thiE (A4SEP8; by sequence model)
- Chloroflexus aurantiacus (strain ATCC 29366 / DSM 635 / J-10-fl): thiE (A9WDL8; by sequence model)
- Chromobacterium violaceum (strain ATCC 12472 / DSM 30191 / JCM 1249 / CCUG 213 / NBRC 12614 / NCIMB 9131 / NCTC 9757 / MK): thiE (Q7P1R3; by sequence model)
- Citrobacter koseri (strain ATCC BAA-895 / CDC 4225-83 / SGSC4696): thiE (A8AKT0; by sequence model)
- Clostridioides difficile (strain 630) (Peptoclostridium difficile): thiE (Q186F8; by sequence model)
- Clostridium acetobutylicum (strain ATCC 824 / DSM 792 / JCM 1419 / IAM 19013 / LMG 5710 / NBRC 13948 / NRRL B-527 / VKM B-1787 / 2291 / W): thiE (Q97LQ9; by sequence model)
- Clostridium beijerinckii (strain ATCC 51743 / NCIMB 8052) (Clostridium acetobutylicum): thiE (A6M1W6; by sequence model)
- Clostridium botulinum (strain 657 / Type Ba4): thiE (C3L061; by sequence model)
- Clostridium botulinum (strain ATCC 19397 / Type A): thiE (A7FPT0; by sequence model)
- Clostridium botulinum (strain Alaska E43 / Type E3): thiE (B2UY65; by sequence model)
- Clostridium botulinum (strain Eklund 17B / Type B): thiE (B2TQ13; by sequence model)
- Clostridium botulinum (strain Hall / ATCC 3502 / NCTC 13319 / Type A): thiE (A5HYZ3; by sequence model)
- Clostridium botulinum (strain Kyoto / Type A2): thiE (C1FSC1; by sequence model)
- Clostridium botulinum (strain Langeland / NCTC 10281 / Type F): thiE (A7GAL0; by sequence model)
- Clostridium botulinum (strain Loch Maree / Type A3): thiE (B1KV12; by sequence model)
- Clostridium botulinum (strain Okra / Type B1): thiE (B1IEG6; by sequence model)
- Clostridium novyi (strain NT): thiE (A0Q2A0; by sequence model)
- Clostridium perfringens (strain 13 / Type A): thiE (Q8XKQ8; by sequence model)
- Clostridium perfringens (strain ATCC 13124 / DSM 756 / JCM 1290 / NCIMB 6125 / NCTC 8237 / Type A): thiE (Q0TQV4; by sequence model)
- Clostridium perfringens (strain SM101 / Type A): thiE (Q0STA1; by sequence model)
- Clostridium tetani (strain Massachusetts / E88): thiE (Q893R0; by sequence model)
- Coprothermobacter proteolyticus (strain ATCC 35245 / DSM 5265 / OCM 4 / BT): thiE (B5Y6I1; by sequence model)
- Corynebacterium efficiens (strain DSM 44549 / YS-314 / AJ 12310 / JCM 11189 / NBRC 100395): thiE (Q8FP55; by sequence model); thiED (Q8FTH8; by similarity)
- Corynebacterium glutamicum (strain ATCC 13032 / DSM 20300 / JCM 1318 / BCRC 11384 / CCUG 27702 / LMG 3730 / NBRC 12168 / NCIMB 10025 / NRRL B-2784 / 534): theD (Q8NQH1; by similarity)
- Corynebacterium jeikeium (strain K411): thiE (Q4JVZ1; by sequence model)
- Cronobacter sakazakii (strain ATCC BAA-894) (Enterobacter sakazakii): thiE (A7MJ80; by sequence model)
- Dechloromonas aromatica (strain RCB): thiE (Q478V2; by sequence model)
- Deinococcus geothermalis (strain DSM 11300 / CIP 105573 / AG-3a): thiE (Q1IX16; by sequence model)
- Deinococcus radiodurans (strain ATCC 13939 / DSM 20539 / JCM 16871 / CCUG 27074 / LMG 4051 / NBRC 15346 / NCIMB 9279 / VKM B-1422 / R1): thiE (Q9RYX9; by sequence model)
- Desulfitobacterium hafniense (strain DSM 10664 / DCB-2): thiE (B8FUD4; by sequence model)
- Desulfitobacterium hafniense (strain Y51): thiE (Q24XQ0; by sequence model)
- Dictyoglomus thermophilum (strain ATCC 35947 / DSM 3960 / H-6-12): thiE (B5YA97; by sequence model)
- Dictyoglomus turgidum (strain DSM 6724 / Z-1310): thiE (B8E358; by sequence model)
- Ectopseudomonas mendocina (strain ymp) (Pseudomonas mendocina): thiE (A4XYV5; by sequence model)
- Enterobacter sp. (strain 638): thiE (A4W5B6; by sequence model)
- Enterococcus faecalis (strain ATCC 700802 / V583): thiE (Q830K5; by sequence model)
- Erythrobacter litoralis (strain HTCC2594): thiE (Q2NB00; by sequence model)
- Escherichia coli (strain ATCC 8739 / DSM 1576 / NBRC 3972 / NCIMB 8545 / WDCM 00012 / Crooks): thiE (B1IUQ4; by sequence model)
- Escherichia coli (strain SE11): thiE (B6I5K4; by sequence model)
- Escherichia coli (strain UTI89 / UPEC): thiE (Q1R5V9; by sequence model)
- Escherichia coli O139:H28 (strain E24377A / ETEC): thiE (A7ZUK8; by sequence model)
- Escherichia coli O157:H7: thiE (Q8X6Y0; by sequence model)
- Escherichia coli O157:H7 (strain EC4115 / EHEC): thiE (B5Z089; by sequence model)
- Escherichia coli O1:K1 / APEC: thiE (A1AIG4; by sequence model)
- Escherichia coli O6:H1 (strain CFT073 / ATCC 700928 / UPEC): thiE (Q8FB78; by sequence model)
- Escherichia coli O6:K15:H31 (strain 536 / UPEC): thiE (Q0TA72; by sequence model)
- Escherichia coli O9:H4 (strain HS): thiE (A8A793; by sequence model)
- Flavobacterium johnsoniae (strain ATCC 17061 / DSM 2064 / JCM 8514 / BCRC 14874 / CCUG 350202 / NBRC 14942 / NCIMB 11054 / UW101) (Cytophaga johnsonae): thiE (A5FJJ1; by sequence model)
- Flavobacterium psychrophilum (strain ATCC 49511 / DSM 21280 / CIP 103535 / JIP02/86): thiE (A6GWR9; by sequence model)
- Fusobacterium nucleatum subsp. nucleatum (strain ATCC 25586 / DSM 15643 / BCRC 10681 / CIP 101130 / JCM 8532 / KCTC 2640 / LMG 13131 / VPI 4355): thiE (Q8RI59; by sequence model)
- Geobacillus kaustophilus (strain HTA426): thiE (Q5KZU0; by sequence model)
- Geobacillus thermodenitrificans (strain NG80-2): thiE (A4IN28; by sequence model)
- Geobacter sulfurreducens (strain ATCC 51573 / DSM 12127 / PCA): thiE (P61411); thiDE (P61422; by similarity)
- Gloeobacter violaceus (strain ATCC 29082 / PCC 7421): thiE (Q7NNK8; by sequence model)
- Haemophilus influenzae (strain 86-028NP): thiE (Q4QNC6; by sequence model)
- Haemophilus influenzae (strain ATCC 51907 / DSM 11121 / KW20 / Rd): thiE (P71350; by sequence model)
- Haemophilus influenzae (strain PittEE): thiE (A5UA71; by sequence model)
- Haemophilus influenzae (strain PittGG): thiE (A5UGT0; by sequence model)
- Halalkalibacterium halodurans (strain ATCC BAA-125 / DSM 18197 / FERM 7344 / JCM 9153 / C-125) (Bacillus halodurans): thiE (Q9KCY8; by sequence model)
- Haloarcula marismortui (strain ATCC 43049 / DSM 3752 / JCM 8966 / VKM B-1809) (Halobacterium marismortui): thiE (Q5V0G6; by sequence model)
- Haloquadratum walsbyi (strain DSM 16790 / HBSQ001): thiE (Q18GX9; by sequence model)
- Halorhodospira halophila (strain DSM 244 / SL1) (Ectothiorhodospira halophila (strain DSM 244 / SL1)): thiE (A1WYL4; by sequence model)
- Helicobacter pylori (strain ATCC 700392 / 26695) (Campylobacter pylori): thiE (O25514; by sequence model)
- Helicobacter pylori (strain HPAG1): thiE (Q1CT27; by sequence model)
- Helicobacter pylori (strain J99 / ATCC 700824) (Campylobacter pylori J99): thiE (Q9ZL01; by sequence model)
- Helicobacter pylori (strain Shi470): thiE (B2USY5; by sequence model)
- Herpetosiphon aurantiacus (strain ATCC 23779 / DSM 785 / 114-95): thiE (A9AZD9; by sequence model)
- Histophilus somni (strain 129Pt) (Haemophilus somnus): thiE (Q0I131; by sequence model)
- Hydrogenobaculum sp. (strain Y04AAS1): thiE (B4U6B2; by sequence model)
- Hyphomonas neptunium (strain ATCC 15444): thiE (Q0BXD3; by sequence model)
- Janthinobacterium sp. (strain Marseille) (Minibacterium massiliensis): thiE (A6SUR1; by sequence model)
- Kineococcus radiotolerans (strain ATCC BAA-149 / DSM 14245 / SRS30216): thiE (A6W6A2; by sequence model)
- Klebsiella pneumoniae subsp. pneumoniae (strain ATCC 700721 / MGH 78578): thiE (A6TGQ0; by sequence model)
- Koribacter versatilis (strain Ellin345): thiE (Q1ILG3; by sequence model)
- Lacticaseibacillus casei (strain BL23) (Lactobacillus casei): thiE (B3W783; by sequence model)
- Lacticaseibacillus paracasei (strain ATCC 334 / BCRC 17002 / CCUG 31169 / CIP 107868 / KCTC 3260 / NRRL B-441) (Lactobacillus paracasei): thiE (Q03CB2; by sequence model)
- Lactiplantibacillus plantarum (strain ATCC BAA-793 / NCIMB 8826 / WCFS1) (Lactobacillus plantarum): thiE (Q890C0; by sequence model)
- Lactococcus lactis subsp. cremoris (strain MG1363): thiE (A2RKJ7; by sequence model)
- Lactococcus lactis subsp. cremoris (strain SK11): thiE (Q02YS6; by sequence model)
- Lactococcus lactis subsp. lactis (strain IL1403) (Streptococcus lactis): thiE (Q9CG48; by sequence model)
- Laribacter hongkongensis (strain HLHK9): thiE (C1DCM3; by sequence model)
- Latilactobacillus sakei subsp. sakei (strain 23K) (Lactobacillus sakei subsp. sakei): thiE (Q38ZM1; by sequence model)
- Lawsonia intracellularis (strain PHE/MN1-00): thiE (Q1MRJ6; by sequence model)
- Leptospira biflexa serovar Patoc (strain Patoc 1 / ATCC 23582 / Paris): thiE (B0SMR9; by sequence model)
- Leptospira biflexa serovar Patoc (strain Patoc 1 / Ames): thiE (B0SE83; by sequence model)
- Leuconostoc citreum (strain KM20): thiE (B1MX63; by sequence model)
- Levilactobacillus brevis (strain ATCC 367 / BCRC 12310 / CIP 105137 / JCM 1170 / LMG 11437 / NCIMB 947 / NCTC 947) (Lactobacillus brevis): thiE (Q03NS1; by sequence model)
- Limosilactobacillus fermentum (strain NBRC 3956 / LMG 18251) (Lactobacillus fermentum): thiE (B2GBV5; by sequence model)
- Limosilactobacillus reuteri (strain DSM 20016) (Lactobacillus reuteri): thiE (A5VKA1; by sequence model)
- Limosilactobacillus reuteri subsp. reuteri (strain JCM 1112) (Lactobacillus reuteri): thiE (B2G7Q4; by sequence model)
- Listeria innocua serovar 6a (strain ATCC BAA-680 / CLIP 11262): thiE (Q92EW5; by sequence model)
- Listeria monocytogenes serotype 4a (strain HCC23): thiE (B8DET0; by sequence model)
- Listeria monocytogenes serotype 4b (strain CLIP80459): thiE (C1KZ34; by sequence model)
- Listeria monocytogenes serotype 4b (strain F2365): thiE (Q723Y9; by sequence model)
- Listeria monocytogenes serovar 1/2a (strain ATCC BAA-679 / EGD-e): thiE (Q8YA44; by sequence model)
- Listeria welshimeri serovar 6b (strain ATCC 35897 / DSM 20650 / CCUG 15529 / CIP 8149 / NCTC 11857 / SLCC 5334 / V8): thiE (A0AFC5; by sequence model)
- Lysinibacillus sphaericus (strain C3-41): thiE (B1HX34; by sequence model)
- Mannheimia succiniciproducens (strain KCTC 0769BP / MBEL55E): thiE (Q65US7; by sequence model)
- Marinobacter nauticus (strain ATCC 700491 / DSM 11845 / VT8) (Marinobacter aquaeolei): thiE (A1TYG6; by sequence model)
- Methanobrevibacter smithii (strain ATCC 35061 / DSM 861 / OCM 144 / PS): thiE (A5ULP4; by sequence model)
- Methanocaldococcus jannaschii (strain ATCC 43067 / DSM 2661 / JAL-1 / JCM 10045 / NBRC 100440) (Methanococcus jannaschii): thiDN (Q57688; by similarity)
- Methanocella arvoryzae (strain DSM 22066 / NBRC 105507 / MRE50): thiE (Q0W1L8; by sequence model)
- Methanococcus maripaludis (strain C5 / ATCC BAA-1333): thiE (A4FX32; by sequence model)
- Methanococcus maripaludis (strain C6 / ATCC BAA-1332): thiE (A9AAG9; by sequence model)
- Methanococcus maripaludis (strain C7 / ATCC BAA-1331): thiE (A6VG83; by sequence model)
- Methanococcus maripaludis (strain DSM 14266 / JCM 13030 / NBRC 101832 / S2 / LL): thiE (P61413; by sequence model)
- Methanococcus vannielii (strain ATCC 35089 / DSM 1224 / JCM 13029 / OCM 148 / SB): thiE (A6UPE6; by sequence model)
- Methanoculleus marisnigri (strain ATCC 35101 / DSM 1498 / JR1): thiE (A3CS45; by sequence model)
- Methanoregula boonei (strain DSM 21154 / JCM 14090 / 6A8): thiE (A7IA09; by sequence model)
- Methanosarcina acetivorans (strain ATCC 35395 / DSM 2834 / JCM 12185 / C2A): thiE (Q8TMD6; by sequence model)
- Methanosarcina barkeri (strain Fusaro / DSM 804): thiE (Q466J5; by sequence model)
- Methanosarcina mazei (strain ATCC BAA-159 / DSM 3647 / Goe1 / Go1 / JCM 11833 / OCM 88) (Methanosarcina frisia): thiE (Q8PS49; by sequence model)
- Methanospirillum hungatei JF-1 (strain ATCC 27890 / DSM 864 / NBRC 100397 / JF-1): thiE (Q2FM63; by sequence model)
- Methanothermobacter thermautotrophicus (strain ATCC 29096 / DSM 1053 / JCM 10044 / NBRC 100330 / Delta H) (Methanobacterium thermoautotrophicum): thiN (O26949; by similarity)
- Methylobacillus flagellatus (strain ATCC 51484 / DSM 6875 / VKM B-1610 / KT): thiE (Q1GXW1; by sequence model)
- Methylococcus capsulatus (strain ATCC 33009 / NCIMB 11132 / Bath): thiE (Q602R3; by sequence model)
- Moorella thermoacetica (strain ATCC 39073 / JCM 9320): thiE (Q2RGI8; by sequence model)
- Mycobacterium avium (strain 104): thiE (A0QLT6; by sequence model)
- Mycobacterium bovis (strain ATCC BAA-935 / AF2122/97): thiE (P66917; by sequence model)
- Mycobacterium bovis (strain BCG / Pasteur 1173P2): thiE (A1KFN6; by sequence model)
- Mycobacterium leprae (strain Br4923): thiE (B8ZU95; by sequence model)
- Mycobacterium leprae (strain TN): thiE (Q9ZBL5; by sequence model)
- Mycobacterium marinum (strain ATCC BAA-535 / M): thiE (B2HPZ9; by sequence model)
- Mycobacterium sp. (strain JLS): thiE (A3PTW9; by sequence model)
- Mycobacterium sp. (strain KMS): thiE (A1UAB4; by sequence model)
- Mycobacterium sp. (strain MCS): thiE (Q1BEL9; by sequence model)
- Mycobacterium tuberculosis (strain ATCC 25177 / H37Ra): thiE (A5TZE0; by sequence model)
- Mycobacterium tuberculosis (strain CDC 1551 / Oshkosh): thiE (P9WG74)
- Mycobacterium ulcerans (strain Agy99): thiE (A0PRY2; by sequence model)
- Mycolicibacterium gilvum (strain PYR-GCK) (Mycobacterium gilvum (strain PYR-GCK)): thiE (A4T2R5; by sequence model)
- Mycolicibacterium paratuberculosis (strain ATCC BAA-968 / K-10) (Mycobacterium paratuberculosis): thiE (P61412; by sequence model)
- Mycolicibacterium smegmatis (strain ATCC 700084 / mc(2)155) (Mycobacterium smegmatis): thiE (A0QQK7; by sequence model)
- Mycolicibacterium vanbaalenii (strain DSM 7251 / JCM 13017 / BCRC 16820 / KCTC 9966 / NRRL B-24157 / PYR-1) (Mycobacterium vanbaalenii): thiE (A1T2Z5; by sequence model)
- Myxococcus xanthus (strain DK1622): thiE (Q1D282; by sequence model)
- Natronomonas pharaonis (strain ATCC 35678 / DSM 2160 / CIP 103997 / JCM 8858 / NBRC 14720 / NCIMB 2260 / Gabara) (Halobacterium pharaonis): thiE (Q3IP34; by sequence model)
- Neisseria gonorrhoeae (strain ATCC 700825 / FA 1090): thiE (Q5F5C2; by sequence model)
- Neisseria meningitidis serogroup A / serotype 4A (strain DSM 15465 / Z2491): thiE (Q9JWI2; by sequence model)
- Neisseria meningitidis serogroup B (strain ATCC BAA-335 / MC58): thiE (Q9JXF7; by sequence model)
- Nitrosococcus oceani (strain ATCC 19707 / BCRC 17464 / JCM 30415 / NCIMB 11848 / C-107): thiE (Q3JDH3; by sequence model)
- Nitrosomonas europaea (strain ATCC 19718 / CIP 103999 / KCTC 2705 / NBRC 14298): thiE (Q82UQ7; by sequence model)
- Nitrosomonas eutropha (strain DSM 101675 / C91 / Nm57): thiE (Q0AFV0; by sequence model)
- Nitrosospira multiformis (strain ATCC 25196 / NCIMB 11849 / C 71): thiE (Q2Y5Q6; by sequence model)
- Nocardia farcinica (strain IFM 10152): thiE (Q5YNP9; by sequence model)
- Nostoc punctiforme (strain ATCC 29133 / PCC 73102): thiE (B2J6F7; by sequence model)
- Nostoc sp. (strain PCC 7120 / SAG 25.82 / UTEX 2576): thiE (Q8YX72; by sequence model)
- Oceanobacillus iheyensis (strain DSM 14371 / CIP 107618 / JCM 11309 / KCTC 3954 / HTE831): thiE (Q8ESZ3; by sequence model)
- Oryza sativa subsp. japonica (Rice): Os12g0192500 (Q2QWK9; by similarity)
- Parasynechococcus marenigrum (strain WH8102): thiE (Q7U5U1; by sequence model)
- Pasteurella multocida (strain Pm70): thiE (P57930; by sequence model)
- Pectobacterium atrosepticum (strain SCRI 1043 / ATCC BAA-672) (Erwinia carotovora subsp. atroseptica): thiE (Q6DAM1; by sequence model)
- Pediococcus pentosaceus (strain ATCC 25745 / CCUG 21536 / LMG 10740 / 183-1w): thiE (Q03GM4; by sequence model)
- Pelagibacter ubique (strain HTCC1062): thiE (Q4FN35; by sequence model)
- Pelotomaculum thermopropionicum (strain DSM 13744 / JCM 10971 / SI): thiE (A5D4K4; by sequence model)
- Persephonella marina (strain DSM 14350 / EX-H1): thiE (C0QR82; by sequence model)
- Phocaeicola vulgatus (strain ATCC 8482 / DSM 1447 / JCM 5826 / CCUG 4940 / NBRC 14291 / NCTC 11154) (Bacteroides vulgatus): thiE (A6L645; by sequence model)
- Photorhabdus laumondii subsp. laumondii (strain DSM 15139 / CIP 105565 / TT01) (Photorhabdus luminescens subsp. laumondii): thiE (Q7N964; by sequence model)
- Picrophilus torridus (strain ATCC 700027 / DSM 9790 / JCM 10055 / NBRC 100828 / KAW 2/3): thiE (Q6KZH9; by sequence model)
- Prochlorococcus marinus (strain AS9601): thiE (A2BSJ5; by sequence model)
- Prochlorococcus marinus (strain MIT 9303): thiE (A2CB21; by sequence model)
- Prochlorococcus marinus (strain MIT 9313): thiE (Q7V8I3; by sequence model)
- Prochlorococcus marinus (strain SARG / CCMP1375 / SS120): thiE (Q7VAV5; by sequence model)
- Prochlorococcus marinus subsp. pastoris (strain CCMP1986 / NIES-2087 / MED4): thiE (Q7V0I3; by sequence model)
- Proteus mirabilis (strain HI4320): thiE (B4EYU2; by sequence model)
- Pseudomonas aeruginosa (strain ATCC 15692 / DSM 22644 / CIP 104116 / JCM 14847 / LMG 12228 / 1C / PRS 101 / PAO1): thiE (Q9HX40; by sequence model)
- Pseudomonas aeruginosa (strain LESB58): thiE (B7V9E0; by sequence model)
- Pseudomonas aeruginosa (strain UCBPP-PA14): thiE (Q02SE4; by sequence model)
- Pseudomonas entomophila (strain DSM 28517 / CCUG 61470 / CECT 7985 / L48): thiE (Q1I4H6; by sequence model)
- Pseudomonas fluorescens (strain ATCC BAA-477 / NRRL B-23932 / Pf-5): thiE (Q4K5I7; by sequence model)
- Pseudomonas fluorescens (strain Pf0-1): thiE (Q3K6C1; by sequence model)
- Pseudomonas fluorescens (strain SBW25): thiE (C3K2K2; by sequence model)
- Pseudomonas paraeruginosa (strain DSM 24068 / PA7) (Pseudomonas aeruginosa (strain PA7)): thiE (A6V0D3; by sequence model)
- Pseudomonas putida (strain ATCC 47054 / DSM 6125 / CFBP 8728 / NCIMB 11950 / KT2440): thiE (Q88DP1; by sequence model)
- Pseudomonas putida (strain ATCC 700007 / DSM 6899 / JCM 31910 / BCRC 17059 / LMG 24140 / F1): thiE (A5W9G9; by sequence model)
- Pseudomonas putida (strain GB-1): thiE (B0KJV8; by sequence model)
- Pseudomonas putida (strain W619): thiE (B1J1Y7; by sequence model)
- Pseudomonas savastanoi pv. phaseolicola (strain 1448A / Race 6) (Pseudomonas syringae pv. phaseolicola (strain 1448A / Race 6)): thiE (Q48DP2; by sequence model)
- Pseudomonas syringae pv. syringae (strain B728a): thiE (Q4ZNA1; by sequence model)
- Pseudomonas syringae pv. tomato (strain ATCC BAA-871 / DC3000): thiE (Q87VY6; by sequence model)
- Psychrobacter sp. (strain PRwf-1): thiE (A5WDP0; by sequence model)
- Pyrococcus abyssi (strain GE5 / Orsay): thiE (Q9UZQ5; by sequence model)
- Pyrococcus furiosus (strain ATCC 43587 / DSM 3638 / JCM 8422 / Vc1): thiE (Q8U192; by sequence model)
- Pyrococcus horikoshii (strain ATCC 700860 / DSM 12428 / JCM 9974 / NBRC 100139 / OT-3): thiE (O58878; by sequence model)
- Rhizobium etli (strain ATCC 51251 / DSM 11541 / JCM 21823 / NBRC 15573 / CFN 42): thiE (O34294; by sequence model)
- Rhodopirellula baltica (strain DSM 10527 / NCIMB 13988 / SH1): thiE (Q7UQH1)
- Rhodospirillum centenum (strain ATCC 51521 / SW): thiE (B6INN5; by sequence model)
- Roseiflexus castenholzii (strain DSM 13941 / HLO8): thiE (A7NRF7; by sequence model)
- Roseiflexus sp. (strain RS-1): thiE (A5UUL3; by sequence model)
- Ruminiclostridium cellulolyticum (strain ATCC 35319 / DSM 5812 / JCM 6584 / H10) (Clostridium cellulolyticum): thiE (B8I3J4; by sequence model)
- Saccharomyces cerevisiae (strain ATCC 204508 / S288c) (Baker's yeast): THI6 (P41835)
- Saccharophagus degradans (strain 2-40 / ATCC 43961 / DSM 17024): thiE (Q21MI9; by sequence model)
- Saccharopolyspora erythraea (strain ATCC 11635 / DSM 40517 / JCM 4748 / NBRC 13426 / NCIMB 8594 / NRRL 2338): thiE (A4F727; by sequence model)
- Salinibacter ruber (strain DSM 13855 / M31): thiE (Q2S2A8; by sequence model)
- Salinispora arenicola (strain CNS-205): thiE (A8M4E6; by sequence model)
- Salinispora tropica (strain ATCC BAA-916 / DSM 44818 / JCM 13857 / NBRC 105044 / CNB-440): thiE (A4XBL2; by sequence model)
- Salmonella agona (strain SL483): thiE (B5F1H6; by sequence model)
- Salmonella arizonae (strain ATCC BAA-731 / CDC346-86 / RSK2980): thiE (A9MHD7; by sequence model)
- Salmonella choleraesuis (strain SC-B67): thiE (Q57H62; by sequence model)
- Salmonella dublin (strain CT_02021853): thiE (B5FQK8; by sequence model)
- Salmonella enteritidis PT4 (strain P125109): thiE (B5QYE8; by sequence model)
- Salmonella gallinarum (strain 287/91 / NCTC 13346): thiE (B5RFJ1; by sequence model)
- Salmonella heidelberg (strain SL476): thiE (B4TCT2; by sequence model)
- Salmonella newport (strain SL254): thiE (B4T0Z5; by sequence model)
- Salmonella paratyphi A (strain AKU_12601): thiE (B5BJR2; by sequence model)
- Salmonella paratyphi A (strain ATCC 9150 / SARB42): thiE (Q5PKA7; by sequence model)
- Salmonella paratyphi B (strain ATCC BAA-1250 / SPB7): thiE (A9N0K5; by sequence model)
- Salmonella schwarzengrund (strain CVM19633): thiE (B4TQK3; by sequence model)
- Salmonella typhi: thiE (Q8Z325; by sequence model)
- Salmonella typhimurium (strain LT2 / SGSC1412 / ATCC 700720): thiE (Q9L9I8; by sequence model)
- Schizosaccharomyces pombe (strain 972 / ATCC 24843) (Fission yeast): thi4 (P40386)
- Serratia proteamaculans (strain 568): thiE (A8G8F3; by sequence model)
- Shigella boydii serotype 18 (strain CDC 3083-94 / BS512): thiE (B2TWI0; by sequence model)
- Shigella boydii serotype 4 (strain Sb227): thiE (Q31U04; by sequence model)
- Shigella dysenteriae serotype 1 (strain Sd197): thiE (Q32AG6; by sequence model)
- Shigella flexneri: thiE (Q83PB9; by sequence model)
- Shigella flexneri serotype 5b (strain 8401): thiE (Q0SY07; by sequence model)
- Shigella sonnei (strain Ss046): thiE (Q3YUZ1; by sequence model)
- Shouchella clausii (strain KSM-K16) (Alkalihalobacillus clausii): thiE (Q5WH87; by sequence model)
- Solidesulfovibrio magneticus (strain ATCC 700980 / DSM 13731 / RS-1) (Desulfovibrio magneticus): thiE (C4XIJ2; by sequence model)
- Staphylococcus aureus (strain COL): thiE (Q5HEA8; by sequence model)
- Staphylococcus aureus (strain JH1): thiE (A6U3H7; by sequence model)
- Staphylococcus aureus (strain JH9): thiE (A5IUN7; by sequence model)
- Staphylococcus aureus (strain MRSA252): thiE (Q6GEY4; by sequence model)
- Staphylococcus aureus (strain MSSA476): thiE (Q6G7L9; by sequence model)
- Staphylococcus aureus (strain MW2): thiE (Q8NVH5; by sequence model)
- Staphylococcus aureus (strain Mu3 / ATCC 700698): thiE (A7X4S8; by sequence model)
- Staphylococcus aureus (strain Mu50 / ATCC 700699): thiE (P66918; by sequence model)
- Staphylococcus aureus (strain N315): thiE (P66919; by sequence model)
- Staphylococcus aureus (strain NCTC 8325 / PS 47): thiE (Q2FWG3; by sequence model)
- Staphylococcus aureus (strain Newman): thiE (A6QIT5; by sequence model)
- Staphylococcus aureus (strain USA300): thiE (Q2FF35; by sequence model)
- Staphylococcus aureus (strain bovine RF122 / ET3-1): thiE (Q2YUL2; by sequence model)
- Staphylococcus carnosus (strain TM300): thiE (Q9RGS5; by sequence model)
- Staphylococcus epidermidis (strain ATCC 12228 / FDA PCI 1200): thiE (Q8CNK2; by sequence model)
- Staphylococcus epidermidis (strain ATCC 35984 / DSM 28319 / BCRC 17069 / CCUG 31568 / BM 3577 / RP62A): thiE (Q5HMD0; by sequence model)
- Staphylococcus haemolyticus (strain JCSC1435): thiE (Q4L7X3; by sequence model)
- Staphylococcus saprophyticus subsp. saprophyticus (strain ATCC 15305 / DSM 20229 / NCIMB 8711 / NCTC 7292 / S-41): thiE (Q49Z39; by sequence model)
- Streptococcus agalactiae serotype III (strain NEM316): thiE (Q8E5W9; by sequence model)
- Streptococcus agalactiae serotype Ia (strain ATCC 27591 / A909 / CDC SS700): thiE (Q3K1L6; by sequence model)
- Streptococcus agalactiae serotype V (strain ATCC BAA-611 / 2603 V/R): thiE (Q8E092; by sequence model)
- Streptococcus pneumoniae (strain ATCC BAA-255 / R6): thiE2 (P66921; by sequence model); thiE1 (Q8DQK4; by sequence model)
- Streptococcus pneumoniae serotype 4 (strain ATCC BAA-334 / TIGR4): thiE2 (P66920; by sequence model); thiE1 (Q97RS5; by sequence model)
- Streptococcus suis (strain 98HAH33): thiE (A4W0K4; by sequence model)
- Streptomyces avermitilis (strain ATCC 31267 / DSM 46492 / JCM 5070 / NBRC 14893 / NCIMB 12804 / NRRL 8165 / MA-4680): thiE (Q82AF9; by sequence model)
- Streptomyces coelicolor (strain ATCC BAA-471 / A3(2) / M145): thiE (Q9S2V2; by sequence model)
- Stutzerimonas stutzeri (strain A1501) (Pseudomonas stutzeri): thiE (A4VQX9; by sequence model)
- Symbiobacterium thermophilum (strain DSM 24528 / JCM 14929 / IAM 14863 / T): thiM/thiE (Q67T51; by similarity)
- Synechococcus sp. (strain CC9311): thiE (Q0IC17; by sequence model)
- Synechococcus sp. (strain CC9605): thiE (Q3AL68; by sequence model)
- Synechococcus sp. (strain WH7803): thiE (A5GMH7; by sequence model)
- Synechocystis sp. (strain ATCC 27184 / PCC 6803 / Kazusa): thiE (P72965; by sequence model)
- Syntrophomonas wolfei subsp. wolfei (strain DSM 2245B / Goettingen): thiE (Q0AZ86; by sequence model)
- Thermobifida fusca (strain YX): thiE (Q47R33; by sequence model)
- Thermoplasma acidophilum (strain ATCC 25905 / DSM 1728 / JCM 9062 / NBRC 15155 / AMRC-C165): thiE (Q9HIQ4; by sequence model)
- Thermoplasma volcanium (strain ATCC 51530 / DSM 4299 / JCM 9571 / NBRC 15438 / GSS1): thiE (Q97BE8; by sequence model)
- Thermosynechococcus vestitus (strain NIES-2133 / IAM M-273 / BP-1): thiE (Q8DHK2; by sequence model)
- Thermus thermophilus (strain ATCC 27634 / DSM 579 / HB8): thiE (Q5SKG9; by sequence model)
- Thermus thermophilus (strain ATCC BAA-163 / DSM 7039 / HB27): thiE (Q72KL8; by sequence model)
- Thioalkalivibrio sulfidiphilus (strain HL-EbGR7): thiE (B8GLE3; by sequence model)
- Thiobacillus denitrificans (strain ATCC 25259 / T1): thiE (Q3SFU7; by sequence model)
- Vibrio campbellii (strain ATCC BAA-1116): thiE (A7N7S3; by sequence model)
- Vibrio parahaemolyticus serotype O3:K6 (strain RIMD 2210633): thiE (Q87JW8; by sequence model)
- Wolinella succinogenes (strain ATCC 29543 / DSM 1740 / CCUG 13145 / JCM 31913 / LMG 7466 / NCTC 11488 / FDC 602W) (Vibrio succinogenes): thiE (Q7M9N9; by sequence model)
- Xanthobacter versatilis: thiE (A7IGG9; by sequence model)
- Xanthomonas campestris pv. campestris (strain 8004): thiE (Q4UYA4; by sequence model)
- Xanthomonas campestris pv. campestris (strain ATCC 33913 / DSM 3586 / NCPPB 528 / LMG 568 / P 25): thiE (Q8P5R7; by sequence model)
- Xanthomonas citri pv. citri (strain 306): thiE (Q8PH45; by sequence model)
- Xylella fastidiosa (strain 9a5c): thiE (Q9PGC4; by sequence model)
- Xylella fastidiosa (strain Temecula1 / ATCC 700964): thiE (Q87AX6; by sequence model)
- Yersinia pestis: thiE (Q8ZAQ1; by sequence model)
- Yersinia pestis (strain Pestoides F): thiE (A4TS25; by sequence model)
- Yersinia pestis bv. Antiqua (strain Antiqua): thiE (Q1C1U8; by sequence model)
- Yersinia pestis bv. Antiqua (strain Nepal516): thiE (Q1CN71; by sequence model)
- Yersinia pseudotuberculosis serotype I (strain IP32953): thiE (Q66FP6; by sequence model)
- Yersinia pseudotuberculosis serotype O:1b (strain IP 31758): thiE (A7FNH7; by sequence model)

Literature: PMID:16666289, PMID:13807175, PMID:9139923, PMID:14463407, PMID:17174261, PMID:9700068, PMID:12794638, PMID:21818324, PMID:10350464, PMID:8394314

Enzyme classification: EC 2.5.1.3, thiamine phosphate synthase
Cross-references: MetaCyc RXN-12610; KEGG R10712
Comment: Published in: "Biosynthesis of Thiamin I: The Function of the thiE Gene Product." Backstrom AD, McMordie RAS, Begley TP J Am Chem Soc 117: 2351-2352 (1995).
Rhea entry RHEA:47848.
